Candidate Homo sapiens genes, from OCR of the figure and alias matching: WWOX, SRC, ERBB4, RUNX2, APC

Caption: Schematic diagrams of WWOX structure and its role in signaling. WWOX contains two N-terminal WW domains, a C-terminal short-chain alcohol dehydrogenase/reductase (SDR) domain, and a D3 region. A nuclear localization signal (NLS) is in between the WW domains (Chang et al., , ; Del Mare et al., ; Salah et al., ; Su et al., ; reviews). The SDR domain possesses a mitochondria-binding region. There are two conserved tyrosine phosphorylation sites, Tyr33 and Tyr287. Other phosphorylation sites predicted by NetPhos 2.0 Server are Tyr6, Thr12, Ser14, Tyr61, Tyr293, and Thr3B3, respectively. Upon stress stimulation, WWOX is phosphorylated in Tyr33 and binds p53. The WWOX/p53 complex then translocates to mitochondria or nucleus to induce apoptosis. WWOX also binds PPxY motif-containing transcription factors, such as RUNX2, c-Jun, and ERBB4, via its first WW domain, and the binding blocks the activity of these proteins by retaining them in the cytoplasm. WWOX binds Tau via its SDR domain. WWOX participates in the Wnt/β-catenin signal pathway by binding Dvl and inhibiting its nuclear import. Phorbol ester stimulates the dissociation of MEK/WWOX complex in Jurkat T cell, and the released WWOX translocates to the mitochondria for causing cell death. WWOX is recruited to the membrane area by association with Hyal-2 and phospho-Ezrin. Hyal-2 is an alternative receptor for TGF-β1. In response to TGF-β1, WWOX binds Hyal-2 and forms a complex, followed by relocating to the nucleus and enhancing the SMAD-driven promoter activity. Ack1, activated Cdc42-associated kinase 1; Hyal-2, hyaluronoglucosaminidase 2; CKI, casein kinase; GSK, glycogen synthase kinase; PKA, protein kinase A.
Paper: Tumor Suppressor WWOX and p53 Alterations and Drug Resistance in Glioblastomas. Ming-Fu Chiang, et al. Front Oncol. 2013;3:43. PMC3586680, F1
Pathway figure: Schematic diagrams of WWOX structure and its role in signaling
